MNXR187119: ceramide II desaturase

Reaction: Phytoceramides + 2 FERROCYTOCHROME-B5 + O2 = 2 FERRICYTOCHROME-B5 + a (4R,8E)-4-hydroxysphingenine ceramide + 2 H2O
Not balanced or not checked.
Compounds:
- Phytoceramides (MNXM680584; seedM:cpd27876), C19H37NO4*2, charge 0, SMILES [*]CCCCCCCCCCCCCC[C@@H](O)[C@@H](O)[C@H](CO)NC([*])=O
- FERROCYTOCHROME-B5 (MNXM726613; seedM:cpd27031), C34H30FeN4O4*, charge -2, SMILES [*][Fe-2]123N4C5=CC6=C(C=C)C(C)=C(C=C7C(C)=C(CCC(=O)[O-])C(=[N+]71)[CH+]C1=C(CCC(=O)[O-])C(C)=C(C=C4C(C=C)=C5C)N12)N63
- O2 (MNXM735438; chebi:15379), O2, charge 0, SMILES O=O
- FERRICYTOCHROME-B5 (MNXM726595; seedM:cpd27029), C34H30FeN4O4*, charge -1, SMILES [*][Fe-]123N4C5=CC6=C(C=C)C(C)=C(C=C7C(C)=C(CCC(=O)[O-])C(=[N+]71)[CH+]C1=C(CCC(=O)[O-])C(C)=C(C=C4C(C=C)=C5C)N12)N63
- a (4R,8E)-4-hydroxysphingenine ceramide (MNXM7267; chebi:50934), C19H36NO4*, charge 0, SMILES [*]C(=O)N[C@@H](CO)[C@H](O)[C@H](O)CCC/C=C/CCCCCCCCC
- H2O (WATER; mnx:WATER), H2O, charge 0, SMILES [H]O[H]

The same reaction in each source database:
- ModelSEED rxn46858 (ceramide II desaturase): O2 + 2 H+ + 2 FERROCYTOCHROME-B5 + Phytoceramides = 2 H2O + 2 FERRICYTOCHROME-B5 + 4-Hydroxysphing-8E-enine-ceramides
